Ligand: DYM
Organism: Homo sapiens
Protein name: Dymeclin

Receptors in cell-cell communication lists:
- ERBB2 (Receptor tyrosine-protein kinase erbB-2): listed by Cellinker (via LIANA)